Curated chemical-gene interactions, Comparative Toxicogenomics Database
Organism: Paracyclopina nana

Effects on cell and tissue processes:
- [2,2',4,4'-tetrabromodiphenyl ether affects reactive oxygen species metabolic process] which results in increased abundance of the compound, in Intracellular Space (PMID 27825063)

Compound: Reactive Oxygen Species (MeSH D017382)
